Organism: Gallus gallus
Source: PhosphoSitePlus kinase-substrate dataset
Notation: residue and position, then seven residues on each side, with modifiable residues in lower case

Substrates (1):
- PTPN1 (protein tyrosine phosphatase non-receptor type 1): Y152 ISEDIKSyyTVRQLE in Y_phosphatase (in vitro, human kinase)

Kinase: FER (fer (fps/fes related) tyrosine kinase)
